Glycine biosynthesis in Lactococcus lactis subsp. cremoris (strain MG1363)

Class: Amino-acid biosynthesis

Sub-pathway: glycine from L-serine
Step 1 of 1: Serine hydroxymethyltransferase, gene glyA (llmg_0563), UniProt A2RIS0, EC 2.1.2.1
  (6R)-5,10-methylene-5,6,7,8-tetrahydrofolate + glycine + H2O = (6S)-5,6,7,8-tetrahydrofolate + L-serine [RHEA:15481]
  Cofactors: pyridoxal 5'-phosphate
  Location: Cytoplasm
  Function: Catalyzes the reversible interconversion of serine and glycine with tetrahydrofolate (THF) serving as the one-carbon carrier. This reaction serves as the major source of one-carbon groups required for the biosynthesis of purines, thymidylate, methionine, and other important biomolecules. Also exhibits THF-independent aldolase activity toward beta-hydroxyamino acids, producing glycine and aldehydes, via a retro-aldol mechanism.
  Evidence for the pathway: by sequence model
